A compound

## Properties
Formula: C20H18O6
Exact mass: 354.1103
Mol weight: 354.35

## Classification
Lipids > PK  Polyketides > PK12 Flavonoids > PK1205 Isoflavonoids
Phytochemical compounds > Flavonoids > Isoflavonoids > Isoflavones

The compound described above: Luteone
KEGG compound C10498

## Cross-references
CAS: 41743-56-0
PubChem: 12681
ChEBI: 27917
LIPIDMAPS: LMPK12050287
KNApSAcK: C00002545
NIKKAJI: J16.475E
